Medium branched chain fatty acids improve the profile of tricarboxylic acid cycle intermediates in mitochondrial fatty acid Beta-oxidation deficient cells: A comparative study
Medium branched chain fatty acids improve the profile of tricarboxylic acid cycle intermediates in mitochondrial fatty acid β-oxidation deficient cells: A comparative study. Anuradha Karunanidhi, et al. J Inherit Metab Dis. ;45(3):541-556. PMC9090965, F2

Proposed metabolic pathway of 4,8-dimethylnonanoyl-CoA, the CoA ester of dMC9. LCAD, and/or MCAD, catalyzes the first α,β-dehydrogenation of 4,8-dimethylnonanoyl-CoA in this pathway and medium chain TFP is hypothesized to catalyze the next three reactions. 2,6-Dimethylheptanoyl-CoA and acetyl-CoA are produced in this first β-oxidation cycle with the former using LCAD to start another β-oxidation cycle that continues to produce propionyl-CoA and isocaproyl-CoA as end products for additional metabolism by other pathways. Isocaproyl-CoA is hypothesized to be further oxidized by branched chain amino acid metabolism enzymes to release one acetyl-CoA and one propionyl-CoA. Reducing equivalents expected from the above pathways are five NADH+ and three FADH2. This is in addition of two acetyl-CoAs and two succinyl-CoAs that are the anaplerotic contribution to the TCA cycle
